# SRC (SRC proto-oncogene, non-receptor tyrosine kinase)

Organism: Homo sapiens
Source: PhosphoSitePlus regulatory sites

Modified sites with a known effect (15):
- S12 phosphorylation: KSKPKDAsQRRRSLE | function: molecular association, regulation; enzymatic activity, induced | protein binding: PPP2R2C (induced) | note: interferes with PPP2R2C abitity to inhibit JNK phosphorylation following exposure to UV; in cells treated with UV | PMID 18069897
- S17 phosphorylation: DASQRRRsLEPAENV | function: enzymatic activity, induced | note: Src S16 phosphorylation is necessary and sufficient for Rap1 and Ras activation by isoproterenol. | PMID 12221082
- S43 phosphorylation: QTPSKPAsADGHRGP | function: phosphorylation; enzymatic activity, induced | note: induces phosphorylation at Y419 | PMID 33388549
- S51 phosphorylation: ADGHRGPsAAFAPAA | function: enzymatic activity, inhibited; intracellular localization; phosphorylation; enzymatic activity, induced | process: cell cycle regulation; chromatin organization, altered; cell motility, induced; cytoskeletal reorganization | note: inhibits phosphorylation at Y419; induces autophosphorylation of Src at Y419 and phosphorylation of FAK, prevents chromosome breakage in cytokinesis | PMID 29954829; 33388549
- S70 phosphorylation: LFGGFNSsDTVTSPQ | function: receptor internalization, induced; enzymatic activity, induced | process: transcription, induced | note: ISO induced EGFR internalization, ADRB2 mediated EGFR transactivation | PMID 27169346
- S75 phosphorylation: NSSDTVTsPQRAGPL | function: protein degradation; ubiquitination; enzymatic activity, inhibited; enzymatic activity, induced; phosphorylation | process: cytoskeletal reorganization; cell growth, altered | PMID 21442427; 9271228
- Y93 phosphorylation: VTTFVALyDYESRTE | domain SH3_1 | function: molecular association, regulation; intracellular localization; protein conformation; phosphorylation; enzymatic activity, induced | process: carcinogenesis, induced; cell growth, induced; signaling pathway regulation | protein binding: PXN (disrupted); FAK (disrupted); P130Cas (disrupted); STAT3 (disrupted) | note: induces phosphorylation at Y419, induces Ras/MAPK, PI3K/Akt, and Stat3 signaling | PMID 37428018
- S97 phosphorylation: VALYDYEsRTETDLS | domain SH3_1 | function: enzymatic activity, inhibited | PMID 1713455
- S104 phosphorylation: SRTETDLsFKKGERL | domain SH3_1 | function: protein degradation; molecular association, regulation | protein binding: FBXL7 (induced); FBW1B (disrupted) | PMID 32839549
- Y216 phosphorylation: KLDSGGFyITSRTQF | domain SH2 | function: protein conformation | PMID 37848415
- K298 ubiquitylation: GTTRVAIkTLKPGTM | function: ubiquitination; enzymatic activity, induced | PMID 31619538
- Y419 phosphorylation: RLIEDNEyTARQGAK | domain PK_Tyr_Ser-Thr | function: activity, induced; molecular association, regulation; intracellular localization; protein conformation; enzymatic activity, altered; phosphorylation; enzymatic activity, induced | process: cell cycle regulation; carcinogenesis, induced; cell motility, induced; cell adhesion, induced; cell motility, inhibited; cell adhesion, inhibited; signaling pathway regulation; RNA splicing, induced; cell growth, induced; cell motility, altered; cell growth, altered; cell differentiation, inhibited; carcinogenesis, inhibited; carcinogenesis, altered; transcription, induced; transcription, altered; apoptosis, inhibited; cytoskeletal reorganization; cell adhesion, altered | protein binding: ITGB3 (induced); Cbl-c (induced); SHPS1 (induced); DOR-1 (induced); FBXL7 (induced) | PMID 11600431; 11804588; 12052863; 12473651; 14661060; 14720123; 15899872; 18454177; 19014372; 20129247; 20211239; 20501847; 21442427; 21873224; 21878628; 23471971; 23612968; 23644655; 24632852; 25947380; 26918609; 27101103; 30095367; 30664792; 31619538; 31973024; 32002121; 32539222; 32839549; 33238540; 33328637; 33761359; 33903122; 34088769; 34148056; 34226698; 34240802; 34335982; 34375550; 34532864; 34588619; 34642304; 34856074; 35131384; 35257717; 35297710; 35697802; 35713503; 35773413; 35810308; 35830815; 35948987; 35999654; 36268559; 36319849; 36443287; 36862682; 37185776; 37330581; 37402225; 37848415; 38167009; 38272230; 38346942; 38347536; 9271228
- S493 phosphorylation: CPPECPEsLHDLMCQ | domain PK_Tyr_Ser-Thr | function: enzymatic activity, inhibited; phosphorylation | note: inhibits phosphorylation at Y419 | PMID 33388549
- Y522 phosphorylation: LQAFLEDyFTSTEPQ | function: enzymatic activity, inhibited | PMID 22238675
- Y530 phosphorylation: FTSTEPQyQPGENL_ | function: protein degradation; molecular association, regulation; enzymatic activity, inhibited; protein processing; enzymatic activity, induced; phosphorylation; activity, induced; intracellular localization; protein conformation | process: carcinogenesis, induced; carcinogenesis, inhibited; cell growth, inhibited; cell motility, induced; cell motility, inhibited; signaling pathway regulation; cell adhesion, inhibited; cell growth, induced | protein binding: Src (induced); TM4SF5 (induced); FBXL7 (disrupted) | note: inhibits phosphorylation of FAK, p130Cas, and paxillin | PMID 11035005; 12052863; 14506284; 16790421; 18454177; 20615878; 21399647; 21442427; 21873224; 23453597; 23471971; 23532252; 24300854; 24931162; 25386896; 32839549; 33761359; 34335982; 34385357; 34606417; 35293964; 35697802; 36765146; 37428018; 37848415; 38166031; 9655255

Protein type: EC 2.7.10.2; KINASE; Kinase, protein; Oncoprotein; Protein kinase, TK; Protein kinase, tyrosine (non-receptor)
UniProt: P12931
